Pathway figure: Wnt pathway: an important control mechanism in bone’s response to mechanical loading
Paper: The Wnt pathway: an important control mechanism in bone’s response to mechanical loading. Roy B. Choi, et al. Bone. ;153:116087-116087. PMC8478810, F1
Candidate Homo sapiens genes, from OCR of the figure and alias matching: LRP5, APC, GSK3B

Caption: [Left] Lack of Wnt signaling permits stabilization of the Axin-Apc complex, which facilitates phosphorylation of β-catenin by Gsk3 and Ck1. Phosphorylated β-catenin is subsequently ubiquitin-tagged for proteosome degradation, and consequently does not accumulate in the cytoplasm in sufficient quantities to allow translocation to the nucleus. [Right] Activated Wnt signaling occurs through Wnt binding and complexing of Lrp5/6 with Frizzled. Formation of the trimeric receptor–ligand complex induces degredation of the Axin complex. Loss of the β-catenin degradation machinery allows β-catenin to remain stable (unphosphorylated) and accumulate in the cytoplasm, to the point where translocation to the nucleus occurs and gene transcription is initiated.
